An enzyme

[Reaction]
* (1) ATP + [protein]-L-serine = ADP + [protein]-O-phospho-L-serine
* (2) ATP + [protein]-L-threonine = ADP + [protein]-O-phospho-L-threonine

[Reactions in KEGG]
* ATP + [Protein]-L-serine <=> ADP + [Protein]-O-phospho-L-serine (R13188)
* ATP + [Protein]-L-threonine <=> ADP + [Protein]-O-phospho-L-threonine (R13189)

[Substrates]
* ATP; [protein]-L-serine; [protein]-L-threonine

[Products]
* ADP; [protein]-O-phospho-L-serine; [protein]-O-phospho-L-threonine

This enzyme is CRIK-subfamily protein kinase.
EC 2.7.11.35
Class: Transferases > Transferring phosphorus-containing groups > Protein-serine/threonine kinases
Also called: CRIK; CIT; SGK21; Citron; Citron-K; Sticky/Citron Kinase; Citron Rho-Interacting Kinase

[Comment]
* Requires Mg2+. Peptide array data show a preference for phosphorylation of Thr over Ser and a preference for basic residues in the -5 to -1 positions [1]. CRIK is an animal-specific protein kinase that phosphorylates myosin light chain (cf. EC 2.7.11.18, myosin-light-chain kinase) and is involved in cytokinesis in both mammals and Drosophila. Human CRIK phosphorylates myosin light chain, MYL9/MRLC1 on T19/S20 [2] and GLI2 on S149 [3]. Drosophila CRIK (sticky) interacts with the kinesins Nebbish and Pavarotti, and human CRIK interacts with their orthologs, KIF14 and KIF23/MKLP1 to promote midbody formation during cytokinesis [4]. In Drosophila, CRIK/Sticky catalytic activity was required for this function. Human CRIK is mostly highly expressed in brain, and mutations that alter splicing or kinase activity lead to microcephaly [5, 6], as do knockouts in mouse and rat, and mutations in its interacting partner, the kinesin KIF14 [6].

[Orthologs]
* citron Rho-interacting kinase (CIT, K16308): human CIT

[History]
* EC 2.7.11.35 created 2023

[References]
* Johnson JL et al. An atlas of substrate specificities for the human serine/threonine kinome. Nature 613:759-766 (2023) PMID:36631611
* Yamashiro S et al. Citron kinase, a Rho-dependent kinase, induces di-phosphorylation of regulatory light chain of myosin II. Mol Biol Cell 14:1745-56 (2003) PMID:12802051
* Xing Z et al. lncRNA directs cooperative epigenetic regulation downstream of chemokine signals. Cell 159:1110-1125 (2014) PMID:25416949
* Bassi ZI et al. Citron kinase controls a molecular network required for midbody formation in cytokinesis. Proc Natl Acad Sci U S A 110:9782-7 (2013) PMID:23716662
* Shaheen R et al. Mutations in CIT, encoding citron rho-interacting serine/threonine kinase, cause severe primary microcephaly in humans. Hum Genet 135:1191-7 (2016) PMID:27503289
* Li H et al. Biallelic Mutations in Citron Kinase Link Mitotic Cytokinesis to Human Primary Microcephaly. Am J Hum Genet 99:501-10 (2016) PMID:27453578
